# Polaprezinc (JP18/INN)
KEGG drug D01611
Also called: Promac (TN)

[Properties]
  Formula: C9H12N4O3. Zn
  Exact mass: 288.0201
  Mol weight: 289.60

[Efficacy]
  Anti-ulcerative

[Class]
  Gastrointestinal agent
  DG01975  Agents for peptic ulcer
  DG02008  Gastric mucosal protectant

[Classification]
  Therapeutic category of drugs in Japan > 2  Agents affecting individual organs > 23  Digestive organ agents > 232  Peptic ulcer agents > 2329  Others
  Drug groups > Gastrointestinal agent > DG01975  Agents for peptic ulcer > DG02008  Gastric mucosal protectant
  Drugs listed in the Japanese Pharmacopoeia > Chemicals

[Comment]
  Therapeutic category: 2329
  Product: D01611<JP>

[Cross-references]
  CAS: 107667-60-7
  PubChem: 7848674
  LigandBox: D01611
  NIKKAJI: J2.215.146K
